MepR regulon
Staphylococcus saprophyticus subsp. saprophyticus ATCC 15305, RegPrecise 3

Biological process: Multidrug resistance
Effector: Bis-indoles; Distamycin
Regulator family: MarR
Regulator locus tag: SSP2141
Regulog: MepR - Staphylococcaceae
Regulator type: Transcription factor
Regulation mode: repressor
Size: 2 genes in 2 operons
Method: comparative genomics reconstruction; positions are relative to the first gene's start codon

Regulated operons:
Operon mepR
  Site: TCGTTAGATATCTAATTA at -32 (score 6.3)
  mepR (SSP2141): multidrug binding repressor, MarR family
Operon mepA
  Sites: TAGTTAGATATCTAATTA at -51 (score 6.4); TTATTAGGTGTCTAAATA at -36 (score 5.2)
  mepA (SSP2140): Na+-driven multidrug efflux pump, MATE family
